# EXO1-MLH1-PMS2 complex

Organism: Homo sapiens

## Subunits
Exonuclease 1 (EXO1, UniProt Q9UQ84), EC 3.1.-.-. 5'->3' double-stranded DNA exonuclease which may also possess a cryptic 3'->5' double-stranded DNA exonuclease activity. Functions in DNA mismatch repair (MMR) to excise mismatch-containing DNA tracts directed by strand breaks located either 5' or 3' to the mismatch. Also exhibits endonuclease activity against 5'-overhanging flap structures similar to those generated by displacement synthesis when DNA polymerase encounters the 5'-end of a downstream Okazaki fragment. Required for somatic hypermutation (SHM) and class switch recombination (CSR) of immunoglobulin genes. Essential for male and female meiosis.
DNA mismatch repair protein Mlh1 (MLH1, UniProt P40692). Heterodimerizes with PMS2 to form MutL alpha, a component of the post-replicative DNA mismatch repair system (MMR). DNA repair is initiated by MutS alpha (MSH2-MSH6) or MutS beta (MSH2-MSH6) binding to a dsDNA mismatch, then MutL alpha is recruited to the heteroduplex. Assembly of the MutL-MutS-heteroduplex ternary complex in presence of RFC and PCNA is sufficient to activate endonuclease activity of PMS2. It introduces single-strand breaks near the mismatch and thus generates new entry points for the exonuclease EXO1 to degrade the strand containing the mismatch. DNA methylation would prevent cleavage and therefore assure that only the newly mutated DNA strand is going to be corrected. MutL alpha (MLH1-PMS2) interacts physically with the clamp loader subunits of DNA polymerase III, suggesting that it may play a role to recruit the DNA polymerase III to the site of the MMR. Also implicated in DNA damage signaling, a process which induces cell cycle arrest and can lead to apoptosis in case of major DNA damages. Heterodimerizes with MLH3 to form MutL gamma which plays a role in meiosis.
Mismatch repair endonuclease PMS2 (PMS2, UniProt P54278), EC 3.1.-.-. Component of the post-replicative DNA mismatch repair system (MMR). Heterodimerizes with MLH1 to form MutL alpha. DNA repair is initiated by MutS alpha (MSH2-MSH6) or MutS beta (MSH2-MSH6) binding to a dsDNA mismatch, then MutL alpha is recruited to the heteroduplex. Assembly of the MutL-MutS-heteroduplex ternary complex in presence of RFC and PCNA is sufficient to activate endonuclease activity of PMS2. It introduces single-strand breaks near the mismatch and thus generates new entry points for the exonuclease EXO1 to degrade the strand containing the mismatch. DNA methylation would prevent cleavage and therefore assure that only the newly mutated DNA strand is going to be corrected. MutL alpha (MLH1-PMS2) interacts physically with the clamp loader subunits of DNA polymerase III, suggesting that it may play a role to recruit the DNA polymerase III to the site of the MMR. Also implicated in DNA damage signaling, a process which induces cell cycle arrest and can lead to apoptosis in case of major DNA damages.